Lipid IV(A) biosynthesis in Rickettsia bellii (strain RML369-C)

Class: Glycolipid biosynthesis

Sub-pathway: lipid IV(A) from (3R)-3-hydroxytetradecanoyl-[acyl-carrier-protein] and UDP-N-acetyl-alpha-D-glucosamine
Step 1 of 6: Acyl-[acyl-carrier-protein]--UDP-N-acetylglucosamine O-acyltransferase, gene lpxA (RBE_1187), UniProt Q1RH96, EC 2.3.1.129
  a (3R)-hydroxyacyl-[ACP] + UDP-N-acetyl-alpha-D-glucosamine = a UDP-3-O-[(3R)-3-hydroxyacyl]-N-acetyl-alpha-D-glucosamine + holo-[ACP] [RHEA:67812]
  Location: Cytoplasm
  Function: Involved in the biosynthesis of lipid A, a phosphorylated glycolipid that anchors the lipopolysaccharide to the outer membrane of the cell.
  Evidence for the pathway: by sequence model
Step 2 of 6: UDP-3-O-acyl-N-acetylglucosamine deacetylase, gene lpxC (RBE_0954), UniProt Q1RHX9, EC 3.5.1.108
  a UDP-3-O-[(3R)-3-hydroxyacyl]-N-acetyl-alpha-D-glucosamine + H2O = a UDP-3-O-[(3R)-3-hydroxyacyl]-alpha-D-glucosamine + acetate [RHEA:67816]
  Cofactors: Zn(2+)
  Evidence for the pathway: by sequence model
Step 6 of 6: Tetraacyldisaccharide 4'-kinase, gene lpxK (RBE_0185), UniProt Q1RK48, EC 2.7.1.130
  a lipid A disaccharide + ATP = a lipid IVA + ADP + H(+) [RHEA:67840]
  Evidence for the pathway: by sequence model
